# PURA (purine rich element binding protein A)

Organism: Homo sapiens
Source: CollecTRI
Content: signed transcription factor to target gene interactions collected from curated and text-mined resources

Activated targets (4):
- APBB1 (amyloid beta precursor protein binding family B member 1): ExTRI, NTNU curated; PMID 9359867
- PDGFA (platelet derived growth factor subunit A): GEREDB; PMID 15777709
- ST6GAL2 (ST6 beta-galactoside alpha-2,6-sialyltransferase 2): GEREDB; PMID 19768537
- TGFB1 (transforming growth factor beta 1): ExTRI, NTNU curated; PMID 9383706

Repressed targets (4):
- AR (androgen receptor): DoRothEA-A, ExTRI, GEREDB, HTRI, TRRUST; PMID 18413735, 19790234
- FAS (Fas cell surface death receptor): GEREDB, TRRUST; PMID 10903433
- MYH6 (myosin heavy chain 6): ExTRI, GEREDB, SIGNOR; PMID 12933792
- PCNA (proliferating cell nuclear antigen): GEREDB, TRRUST; PMID 18386260

Targets with no sign in the literature, counted as activated by default (12):
- ABCC3 (ATP binding cassette subfamily C member 3): ExTRI; PMID 19720825
- ACTA2 (actin alpha 2, smooth muscle): ExTRI; PMID 24446247
- APP (amyloid beta precursor protein): ExTRI; PMID 18780968
- CD79A (CD79a molecule): ExTRI; PMID 9282330
- ERBB2 (erb-b2 receptor tyrosine kinase 2): ExTRI, TRRUST; PMID 22899247
- GATA2 (GATA binding protein 2): GEREDB; PMID 15464585
- GIT1 (GIT ArfGAP 1): ExTRI; PMID 19720825
- KLK3 (kallikrein related peptidase 3): ExTRI; PMID 19267365
- MBP (myelin basic protein): ExTRI; PMID 7657701, 9282330
- RBM8A (RNA binding motif protein 8A): ExTRI; PMID 9524214
- SPN (sialophorin): ExTRI, GEREDB; PMID 11722429, 12411317
- TAT (tyrosine aminotransferase): ExTRI; PMID 9383706
